A KEGG ortholog group

[Functional classification]
* KEGG Orthology (KO) > Brite Hierarchies > Protein families: genetic information processing > Transcription factors
* Transcription factors > Prokaryotic type > Helix-turn-helix > LysR family

Name of this ortholog: LysR family transcriptional regulator, trpBA operon transcriptional activator
KEGG ortholog K27042
Symbol: trpI

[Genes in model organisms]
* Pseudomonas aeruginosa PAO1: trpI

[Cross-references]
* COG: COG0583

[References]
* Chang M et al. Sequence of the Pseudomonas aeruginosa trpI activator gene and relatedness of trpI to other procaryotic regulatory genes. J Bacteriol 171:172-83 (1989) PMID:2492495
* Olekhnovich I and Gussin GN. Recognition of binding sites I and II by the TrpI activator protein of pseudomonas aeruginosa: efficient binding to both sites requires InGP even when  site II is replaced by site I. Gene 223:247-55 (1998) PMID:9858743
